RHEA:79567: guanidine + H2O = urea + NH4(+)

Left side:
- guanidine [guanidinium]: CHEBI:30087; formula CH6N3, charge 1; SMILES NC(N)=[NH2+]
- H2O [water]: CHEBI:15377; formula H2O, charge 0; SMILES O
Right side:
- urea: CHEBI:16199; formula CH4N2O, charge 0; SMILES NC(N)=O
- NH4(+) [ammonium]: CHEBI:28938; formula H4N, charge 1; SMILES [NH4+]
Reaction SMILES (left to right): NC(N)=[NH2+].[H]O[H]>>NC(N)=O.[H][N+]([H])([H])[H]
Status: approved, chemically balanced.
Cross-references: MetaCyc RXN-24070

Enzymes curated in Swiss-Prot (1 proteins, 1 organisms):
- Synechocystis sp. (strain ATCC 27184 / PCC 6803 / Kazusa): gdmH, Guanidine hydrolase (P73270; physiological direction left-to-right; experimental; PMID:34446715, PMID:35264792)

Literature: PMID:34446715, PMID:35264792
